Organism: Anaplasma marginale (strain St. Maries)

Member: Lipoprotein signal peptidase, gene lspA (AM1081), UniProt Q5P9U0, EC 3.4.23.36
  Release of signal peptides from bacterial membrane prolipoproteins. Hydrolyzes -Xaa-Yaa-Zaa-|-(S,diacylglyceryl)Cys-, in which Xaa is hydrophobic (preferably Leu), and Yaa (Ala or Ser) and Zaa (Gly or Ala) have small, neutral side chains.
  Location: Cell inner membrane; Multi-pass membrane protein
  Function: This protein specifically catalyzes the removal of signal peptides from prolipoproteins.
  Evidence for the pathway: by sequence model

Pathway: lipoprotein biosynthesis (signal peptide cleavage) (protein modification) in Anaplasma marginale (strain St. Maries).
